S-acetylglutathione
Homo sapiens, Comparative Toxicogenomics Database, MeSH C096306

Effects on cell and tissue processes:
- S-acetylglutathione results in increased apoptotic DNA fragmentation, in Jurkat Cells (PMID 11743644)
- S-acetylglutathione results in increased apoptotic process, in Jurkat Cells (PMID 11743644)
